Organism: Homo sapiens
Category: Metabolic

Description
Phosphatidylcholines (PC) are a class of phospholipids that incorporate a phosphocholine headgroup into a diacylglycerol backbone. They are the most abundant phospholipid in eukaryotic cell membranes and has both structural and signalling roles. In eukaryotes, there exist two phosphatidylcholine biosynthesis pathways: the Kennedy pathway and the methylation pathway. The Kennedy pathway begins with the direct phosphorylation of free choline into phosphocholine followed by conversion into CDP-choline and subsequently phosphatidylcholine. It is the major synthesis route in animals. The methylation pathway involves the 3 successive methylations of phosphatidylethanolamine to form phosphatidylcholine. The first reaction of the Kennedy pathway involves the cytosol-localized enzyme choline/ethanolamine kinase catalyzing the conversion of choline into phosphocholine. Second, choline-phosphate cytidylyltransferase, localized to the endoplasmic reticulum membrane, catalyzes the conversion of phosphocholine to CDP-choline. Last, choline/ethanolaminephosphotransferase catalyzes phosphatidylcholine biosynthesis from CDP-choline. It requires either magnesium or manganese ions as cofactors. A parallel Kennedy pathway forms phosphatidylethanolamine from ethanolamine - the only difference being a different enzyme, ethanolamine-phosphate cytidylyltransferase, catalyzing the second step. Phosphatidylethanolamine is also synthesized from phosphatidylserine in the mitochondrial membrane by phosphatidylserine decarboxylase. Phosphatidylethanolamine funnels into the methylation pathway in which phosphatidylethanolamine N-methyltransferase (PEMT) then catalyzes three sequential N-methylation steps to convert phosphatidylethanolamine to phosphatidylcholine. PEMT uses S-adenosyl-L-methionine as a methyl donor.

Reactions and transport
1. Ethanolamine + Adenosine triphosphate => Adenosine diphosphate + Hydrogen Ion + O-Phosphoethanolamine; enzyme: Choline kinase alpha (CHKA); EC 2.7.1.82
2. Cytidine triphosphate + O-Phosphoethanolamine => CDP-Ethanolamine + Pyrophosphate; enzyme: Ethanolamine-phosphate cytidylyltransferase (PCYT2); EC 2.7.7.14
3. CDP-Ethanolamine + DG(9M5/9D5/0:0) => Cytidine monophosphate + PE(9M5/9D5); enzyme: Choline/ethanolaminephosphotransferase 1 (CEPT1)
4. S-Adenosylmethionine + PE(9M5/9D5) => S-Adenosylhomocysteine + PE-NMe(9M5/9D5); enzyme: Phosphatidylethanolamine N-methyltransferase (PEMT)
5. PE-NMe(9M5/9D5) + S-Adenosylmethionine => S-Adenosylhomocysteine + PE-NMe2(9M5/9D5); enzyme: Phosphatidylethanolamine N-methyltransferase (PEMT); EC 2.1.1.71
6. PE-NMe2(9M5/9D5) + S-Adenosylmethionine => S-Adenosylhomocysteine + PC(9M5/9D5); enzyme: Phosphatidylethanolamine N-methyltransferase (PEMT); EC 2.1.1.71
7. Choline + Adenosine triphosphate => Adenosine diphosphate + Phosphorylcholine; enzyme: Choline kinase alpha (CHKA)
8. Cytidine triphosphate + Phosphorylcholine => CDP-Choline + Pyrophosphate; enzyme: Choline-phosphate cytidylyltransferase A (PCYT1A); EC 2.7.7.15
9. DG(9M5/9D5/0:0) + CDP-Choline => Cytidine monophosphate + PC(9M5/9D5) + Hydrogen Ion; enzyme: Choline/ethanolaminephosphotransferase 1 (CEPT1)
10. PS(9M5/9D5) => Carbon dioxide + PE(9M5/9D5); enzyme: Phosphatidylserine decarboxylase proenzyme (PISD)

Proteins
Phosphatidylethanolamine N-methyltransferase (PEMT, Q9UBM1); Phosphatidylserine decarboxylase proenzyme (PISD, Q9UG56); Ethanolamine-phosphate cytidylyltransferase (PCYT2, Q99447); Choline/ethanolaminephosphotransferase 1 (CEPT1, Q9Y6K0); Choline kinase alpha (CHKA, P35790); Choline-phosphate cytidylyltransferase A (PCYT1A, P49585)

Metabolites
Adenosine diphosphate; Adenosine triphosphate; CDP-Choline; CDP-Ethanolamine; Carbon dioxide; Choline; Cytidine monophosphate; Cytidine triphosphate; DG(9M5/9D5/0:0); Ethanolamine; Hydrogen Ion; O-Phosphoethanolamine; PC(9M5/9D5); PE(9M5/9D5); PE-NMe(9M5/9D5); PE-NMe2(9M5/9D5); PS(9M5/9D5); Phosphorylcholine; Pyrophosphate; S-Adenosylhomocysteine; S-Adenosylmethionine

References
PMID 19915674, PMID 22791820, PMID 10893425, PMID 24387990, PMID 24387991, PMID 7918629, PMID 9083101, PMID 14702039

Pathway: Phosphatidylcholine Biosynthesis PC(9M5/9D5) (SMP0030317, PW031199)